Pathway figure: Association of chemokines and NASH
Paper: Nonalcoholic Fatty Liver Disease and Insulin Resistance: New Insights and Potential New Treatments. Hironori Kitade, et al. Nutrients. 2017 Apr;9(4):387. PMC5409726, F2
Text mining of the figure suggests these Homo sapiens genes: CCR5, CCR2, CCL5, CCL2

Caption: Association of chemokines and NASH. In adipose tissue of the obese, bone-marrow-derived monocytes are recruited from the bloodstream, predominantly via MCP-1-CCR2 signaling. The RANTES-CCR5 pathway also plays an important role in monocyte recruitment in adipose tissue. Infiltrated macrophages in obese adipose tissue undergo a phenotypic switch from alternative M2 macrophages to classical M1 macrophages. The latter secrete pro-inflammatory cytokines, which result in insulin resistance, adipokine dysfunction, and excess lipid accumulation in the liver. In the fatty liver, the recruitment and activation of immune cells, including Kupffer cells, contribute to hepatic inflammation, which is involved in hepatic stellate cell activation.
